Reaction: succinyl-CoA (MNXM1104774) + formate (MNXM39) = succinate (MNXM25) + formyl-CoA (MNXM738242)
Mass and charge balanced.
Compounds:
- succinyl-CoA (MNXM1104774; chebi:57292), C25H35N7O19P3S, charge -5, SMILES CC(C)(COP(=O)([O-])OP(=O)([O-])OC[C@H]1O[C@@H](N2C=NC3=C2N=CN=C3N)[C@H](O)[C@@H]1OP(=O)([O-])[O-])[C@@H](O)C(=O)NCCC(=O)NCCSC(=O)CCC(=O)[O-]
- formate (MNXM39; chebi:15740), CHO2, charge -1, SMILES [H]C(=O)[O-]
- succinate (MNXM25; chebi:30031), C4H4O4, charge -2, SMILES O=C([O-])CCC(=O)[O-]
- formyl-CoA (MNXM738242; chebi:57376), C22H32N7O17P3S, charge -4, SMILES CC(C)(COP(=O)([O-])OP(=O)([O-])OC[C@H]1O[C@@H](N2C=NC3=C2N=CN=C3N)[C@H](O)[C@@H]1OP(=O)([O-])[O-])[C@@H](O)C(=O)NCCC(=O)NCCSC=O

The same reaction in each source database:
- MetaCyc: formyl-CoA + succinate <=> formate + succinyl-CoA
- Rhea: formyl-CoA + succinate = succinyl-CoA + formate
- ModelSEED: Succinate + Formyl-CoA = Formate + Succinyl-CoA

Names: formyl-CoA transferase
EC numbers: 2.8.3.16 (formyl-CoA transferase)
Source identifiers: MetaCyc RXN-19490, Rhea 71735, ModelSEED rxn41691
MetaNetX MNXR184194
